Representation of the NAC transcriptional regulatory network associated with stress adaptation from case studies of rice (Drought: Chung et al
The biotechnological importance of the plant-specific NAC transcription factor family in crop improvement. Sadhana Singh, et al. J Plant Res. 2021;134(3):475-495. PMC8106581, F5

Representation of the NAC transcriptional regulatory network associated with stress adaptation from case studies of rice (Drought: Chung et al. , Heat: Fang et al. ) and wheat (Salinity: Zhang et al. , Huang et al. ). a During heat, ONAC003 (SNAC3) expression is induced upon perceiving stress. Binding of ONAC003 with NAC-specific NACRS (NAC recognition sequences/site) and CDBS (Core DNA-binding sequence,) and is activated. This results in up-regulation of targets CATA (Catalase isozyme A-like), APX3 (Ascorbate peroxidase 3), APX8 (Ascorbate peroxidase 8), RbohF (NADPH oxidase), and Prx IIE2 (Peroxiredoxin), thereby reducing peroxide levels (H2O2), MDA (Malondialdehyde) and electrolytic leakage. This modulation of ROS metabolism by target gene up-regulation results in heat tolerance in rice plants. b OsNAC regulatory networks include the activation of OsNAC5, 6, 9, and 10 TFs during drought stress. Further, OsNAC activation leads to the up-regulation of various ERF (Ethylene responsive factor) domain genes. Target genes, such as OsERF1, OsERF54, OsERF57 and OsERF107, and OsERF9 are directly up-regulated by OsNAC5, OsNAC6, OsNAC9 and OsNAC10. The up-regulation of target genes (OsERF1, OsERF54, OsERF57, OsERF107, and OsERF9) leads to the increased expression of LAC26 (Laccase-22-like), TAG lipase 2 (Triacylglycerol lipase 2), Glucan endo-1,3-beta-glucosidase 6, and OsEXP7 (expansin-A7-like), which altogether resulted in alteration of the root architectures for drought tolerance and enhanced grain yield in rice. c In case of salinity stress, TaNAC47 and TaNAC29 expression is induced in response to stress signaling via the ABA dependent pathway. TaNAC47 binds to ABRE cis-elements and activates transcription. This leads to up-regulation of targets such as, RD29A (Responsive to desiccation A), RD29B (Responsive to desiccation B), GSTF6 (Glutathione S-transferase F6), RD20 (Responsive to desiccation 20), P5CS1 (Δ1-pyrroline-5-carboxylate synthetase 1), COR47 (Cold regulated 47) in Arabidopsis. This, in turn, leads to reduced water loss and increased proline and soluble sugar, further improving survival under salinity stress in plants. Similarly, increased expression of TaNAC29 during salinity stress leads to up-regulation of RD29b (Responsive to desiccation 29b) and ERD11 (Early responsive to dehydration) target genes, thereby enhancing SOD (Superoxide dismutase) and CAT (Catalase) activity, resulting in reduced water and enhanced salinity tolerance in Arabidopsis
